EC 2.7.1.197: protein-Npi-phosphohistidine-D-mannitol phosphotransferase (BRENDA)
Reaction: [protein]-Npi-phospho-L-histidine + D-mannitol[side 1] = [protein]-L-histidine + D-mannitol 1-phosphate[side 2]
Class: Transferases > Transferring phosphorus-containing groups > Phosphotransferases with an alcohol group as acceptor
Synonyms: D-mannitol PTS permease, D-rnannitol-specific enzyme I1, EII mtl, EIIMtl, enzyme IImtl, EnzymeIImtl, IIAmtl, IIBmtl, IImtl, ma nnitol-specific enzyme II, mannitol enzyme I1, mannitol permease, mannitol specific enzyme II, mannitol-specific carrier, mannitol-specific EII, mannitol-specific enzyme I1, mannitol-specific enzyme II, mannitol-specific enzyme II of the phosphoenolpyruvate-dependent phosphotransferase system, mannitol-specific enzyme IImtl, mannitolspecific enzyme II of the phosphotransferase system, mtlA, mtlI, phosphoenolpyruvate-dependent mannitol-specific transport protein, phosphotransferase IIAmannitol
KEGG pathways: Fructose and mannose metabolism

Sutrina, S.L.; Waygood, E.B.; Grenier, F.C.; Saier, M.H. HPr/HPr-P phosphoryl exchange reaction catalyzed by the mannitol specific enzyme II of the bacterial phosphotransferase system (1987), J. Biol. Chem., 262, 2636-2641.
Organisms: Escherichia coli
Natural substrates and products: [heat stable phosphocarrier protein HPr]-Npi-phospho-L-histidine + D-mannitol[side 1] -> [heat stable phosphocarrier protein HPr]-L-histidine + D-mannitol 1-phosphate[side 2]
Inhibitors (-): diethyldicarbonate (complete inactivation at 1 mM); not inhibited by EDTA; N-ethylmaleimide
pH optimum: 7.5
Names used: enzyme IImtl; mannitol specific enzyme II

Jacobson, G.R.; Lee, C.A.; Leonard, J.E.; Saier, M.H. Mannitol-specific enzyme II of the bacterial phosphotransferase system. I. Properties of the purified permease (1983), J. Biol. Chem., 258, 10748-10756.
Organisms: Escherichia coli
Protein: mtlA (P00550)
Natural substrates and products: [protein]-L-histidine + D-mannitol 1-phosphate[side 2] <=> [protein]-Npi-phospho-L-histidine + D-mannitol[side 1]; [protein]-Npi-phospho-L-histidine + D-mannitol[side 1] <=> [protein]-L-histidine + D-mannitol 1-phosphate[side 2]
Substrates and products: the purified enzyme does not catalyze hydrolysis of D-mannitol 1-phosphate
Activators (+): the purified enzyme is dependent on lubrol PX and phospholipid for maximal activity
Inhibitors (-): D-fructose 1,6-bisphosphate (34% inhibition at 20 mM); D-glucitol; D-glucose 1-phosphate; D-glucose 6-phosphate; D-mannitol (strong substrate inhibition at pH 7.0); D-mannitol 1-phosphate (strong substrate inhibition at pH 7.0); Trypsin
KM: 0.011 mM for D-mannitol[side 1] (at pH 5.5 and 30°C)
Localisation: membrane (integral membrane protein)
Molecular weight: 60000 Da (gel filtration)
pH optimum: 6.5
Purification: DEAE-cellulose column chromatography and hexyl agarose column chromatography
Names used: enzyme IImtl; mannitol-specific enzyme II

Leonard, J.E.; Saier, M.H. Mannitol-specific enzyme II of the bacterial phosphotransferase system. II. Reconstitution of vectorial transphosphorylation in phospholipid vesicles (1983), J. Biol. Chem., 258, 10757-10760.
Organisms: Escherichia coli
Natural substrates and products: [protein]-Npi-phospho-L-histidine + D-mannitol[side 1] -> [protein]-L-histidine + D-mannitol 1-phosphate[side 2]
Inhibitors (-): N-ethylmaleimide
pH optimum: 6
Purification: DEAE-cellulose column chromatography
Names used: mannitol enzyme I1; mannitol-specific enzyme II

Jacobson, G.R.; Lee, C.A.; Saier, M.H. Purification of the mannitol-specific enzyme II of the Escherichia coli phosphoenolpyruvate:sugar phosphotransferase system (1979), J. Biol. Chem., 254, 249-252.
Organisms: Escherichia coli
Protein: mtlA (P00550)
Natural substrates and products: [protein HPr]-Npi-phospho-L-histidine + D-mannitol[side 1] <=> [protein HPr]-L-histidine + D-mannitol 1-phosphate[side 2]
Inhibitors (-): N-ethylmaleimide (rapid inactivation with 0.5 mM)
Specific activity: 0.023 µmol/min/mg (unpurified enzyme from membrane, at pH 9.1 and 37°C); 26.67 µmol/min/mg (after 235fold purification, at pH 9.1 and 37°C)
Localisation: membrane
Molecular weight: 60000 Da (gel filtration)
Purification: hexyl agarose column chromatography, omega-aminohexyl agarose column chromatography, and DEAE cellulose column chromatography
Names used: mannitol-specific enzyme II

Van Montfort, R.L.M.; Pijning, T.; Kalk, K.H.; Hangyi, I.; Kouwijzer, M.L.C.E.; Robillard, G.T.; Dijkstra, B.W. The structure of the Escherichia coli phosphotransferase IIAmannitol reveals a novel fold with two conformations of the active site (1998), Structure, 6, 377-388.
Organisms: Escherichia coli
Protein: mtlA (P00550)
Natural substrates and products: [protein HPr]-Npi-phospho-L-histidine + D-mannitol[side 1] -> [protein HPr]-L-histidine + D-mannitol 1-phosphate[side 2]
Localisation: membrane
Subunits: x * 16300, mannitol-specific IIA domain, multiple anomalous dispersion analysis
Molecular weight: 16300 Da (x * 16300, mannitol-specific IIA domain, multiple anomalous dispersion analysis)
Crystal structure: mannitol-specific IIA domain in complex with HPr protein, vapor diffusion method, using 36-38% (w/v) PEG4000, 0.1 mM N-Tris(hydroxymethyl)methyl-3-aminopropane sulfonic acid/NaOH, pH 8.7, 5 mM Na2EDTA and 1 mM NaN3
Cloning: selenomethionine-labelled enzyme is expressed in Escherichia coli LE392 cells
Names used: IIAmtl (enzyme domain); mannitol-specific EII; phosphotransferase IIAmannitol

Pas, H.H.; Robillard, G.T. S-phosphocysteine and phosphohistidine are intermediates in the phosphoenolpyruvate-dependent mannitol transport catalyzed by Escherichia coli EIIMtl (1988), Biochemistry, 27, 5835-5839.
Organisms: Escherichia coli
Natural substrates and products: [protein]-Npi-phospho-L-histidine + D-mannitol[side 1] -> [protein]-L-histidine + D-mannitol 1-phosphate[side 2]
Localisation: membrane
Post-translational modification: phosphoprotein (phosphorylation sites are localized in peptide Leu 541-Lys 560 and peptide Ile 380-Met393)
Names used: EIIMtl; ma nnitol-specific enzyme II

Reiche, B.; Frank, R.; Deutscher, J.; Meyer, N.; Hengstenberg, W. Staphylococcal phosphoenolpyruvate-dependent phosphotransferase system: Purification and characterization of the mannitol-specific enzyme IIImtl of Staphylococcus aureus and Staphylococcus carnosus and homology with the enzyme IImtl of Escherichia coli (1988), Biochemistry, 27, 6512-6516.
Organisms: Escherichia coli
Natural substrates and products: [protein]-Npi-phospho-L-histidine + D-mannitol[side 1] -> [protein]-L-histidine + D-mannitol 1-phosphate[side 2]
Names used: mannitol-specific enzyme IImtl

Lolkema, J.; Robillard, G. Subunit structure and activity of the mannitol-specific enzyme II of the Escherichia coli phosphoenolpyruvate-dependent phosphotransferase system solubilized in detergent (1990), Biochemistry, 29, 10120-10125.
Organisms: Escherichia coli, Escherichia coli ML308-225
Natural substrates and products: [protein]-Npi-phospho-L-histidine + D-mannitol[side 1] <=> [protein]-L-histidine + D-mannitol 1-phosphate[side 2] [Escherichia coli, Escherichia coli ML308-225]
Metals and ions: Mg2+ (Mg2+ ions bind specifically to enzyme, inducing dimerization) [Escherichia coli]
Inhibitors (-): Mg2+ (Mg2+ ions at sufficiently high concentrations (5 mM) inhibit enzyme) [Escherichia coli]; phosphate (a 5fold dilution of a mixture of 10 mM phosphate, 5 mM MgSO4, and 50 mM NaF into phosphate buffers, pH 6.0-6.3 just before the zero time point leads to a rapid inhibition of the enzyme activity) [Escherichia coli]
Subunits: dimer [Escherichia coli]
Names used: IImtl [Escherichia coli]; mannitol-specific enzyme I1 [Escherichia coli]

Van Dijk, A.; Scheek, R.; Dijkstra, K.; Wolters, G.; Robillard, G. Characterization of the protonation and hydrogen bonding state of the histidine residues in IIA(mtl), a domain of the phosphoenolpyruvate-dependent mannitol-specific transport protein (1992), Biochemistry, 31, 9063-9072.
Organisms: Escherichia coli, Escherichia coli JC411
Natural substrates and products: [protein]-Npi-phospho-L-histidine + D-mannitol[side 1] -> [protein]-L-histidine + D-mannitol 1-phosphate[side 2] [Escherichia coli, Escherichia coli JC411]
Purification: Q-Sepharose column chromatography and Sephadex G75 gel filtration [Escherichia coli]
Names used: IIAmtl (enzyme's A domain) [Escherichia coli]; mannitol-specific EII [Escherichia coli]; phosphoenolpyruvate-dependent mannitol-specific transport protein [Escherichia coli]

Lolkema, J.S.; Kuiper, H.; ten Hoeve-Duurkens, R.H.; Robillard, G.T. Mannitol-specific enzyme II of the phosphoenolpyruvate-dependent phosphotransferase system of Escherichia coli: Physical size of enzyme IImtl and its domains IIBA and IIC in the active state (1993), Biochemistry, 32, 1396-1400.
Organisms: Escherichia coli, Escherichia coli ML308-225
Natural substrates and products: [protein]-Npi-phospho-L-histidine + D-mannitol[side 1] => [protein]-L-histidine + D-mannitol 1-phosphate[side 2] [Escherichia coli, Escherichia coli ML308-225]
Localisation: membrane [Escherichia coli]
Subunits: 1 * 38000 + x * 175000, domains IIBA and IIC, SDS-PAGE [Escherichia coli]
Molecular weight: 38000 Da (1 * 38000 + x * 175000, domains IIBA and IIC, SDS-PAGE) [Escherichia coli]; 175000 Da (1 * 38000 + x * 175000, domains IIBA and IIC, SDS-PAGE) [Escherichia coli]; 315000 Da (globular protein solubilized in decylPEG detergent, gel filtration) [Escherichia coli]
Purification: hexylagarose column chromatography and TSK-250 gel filtration [Escherichia coli]
Names used: mannitol-specific enzyme II [Escherichia coli]; mtlI [Escherichia coli]

Meijberg, W.; Schuurman-Wolters, G.; Robillard, G. Interdomain interactions between the hydrophilic domains of the mannitol transporter of Escherichia coli in the unphosphorylated and phosphorylated states (1996), Biochemistry, 35, 2759-2766.
Organisms: Escherichia coli
Protein: mtlA (P00550)
Natural substrates and products: [protein]-Npi-phospho-L-histidine + D-mannitol[side 1] -> [protein]-L-histidine + D-mannitol 1-phosphate[side 2]
Names used: IIAmtl (domain); IIBmtl (domain); mannitol-specific enzyme II of the phosphoenolpyruvate-dependent phosphotransferase system

Jacobson, G.; Stephan, M. Structural and functional domains of the mannitol-specific enzyme II of the E. coli phosphoenolpyruvate-dependent phosphotransferase system (1989), FEMS Microbiol. Rev., 63, 25-34.
Organisms: Escherichia coli
Natural substrates and products: [protein]-Npi-phospho-L-histidine + D-mannitol[side 1] -> [protein]-L-histidine + D-mannitol 1-phosphate[side 2]
Substrates and products: substrate specificity: mannitol>>2-amino-2-deoxymannitol, 2-deoxymannitol, glucitol >> arabinitol, mannonic acid
Inhibitors (-): N-ethylmaleimide; Trypsin (the enzyme is very sensitive to trypsin which cleaves it into 2 fragments (ca. 30 kDa each) with concomitant inactivation)
Localisation: membrane
Post-translational modification: phosphoprotein
Subunits: heterodimer (1 * 34000 + 1 * 29000, SDS-PAGE)
Molecular weight: 29000 Da (1 * 34000 + 1 * 29000, SDS-PAGE); 34000 Da (1 * 34000 + 1 * 29000, SDS-PAGE); 60000-65000 Da (gel filtration)
Cloning: expressed in Escherichia coli strain LGS322
Names used: EIIMtl; mannitol permease; mannitol-specific enzyme II; mtlA

Elferink, M.; Driessen, A.; Ribillard, G. Functional reconstitution of the purified phosphoenolpyruvate-dependent mannitol-specific transport system of Escherichia coli in phospholipid vesicles: Coupling between transport and phosphorylation (1990), J. Bacteriol., 172, 7119-7125.
Organisms: Escherichia coli
Natural substrates and products: [protein]-Npi-phospho-L-histidine + D-mannitol[side 1] <=> [protein]-L-histidine + D-mannitol 1-phosphate[side 2]
Inhibitors (-): N-ethylmaleimide (92% inhibition at 4 mM); Trypsin (0.0005 mg/ml trypsin degrades half of the enzyme molecules in intact liposomes)
KM: 0.01 mM for D-mannitol[side 1] (at pH 7.5 and 30°C); 0.066 mM for D-mannitol 1-phosphate[side 2] (at pH 7.5 and 30°C)
Molecular weight: 60000 Da (gel filtration)
Names used: EIIMtl; mannitol-specific enzyme II

Jacobson, G.; Saraceni-Richards, C. The Escherichia coli mannitol permease as a model for transport via the bacterial phosphotransferase system (1993), J. Bioenerg. Biomembr., 25, 621-626.
Organisms: Escherichia coli
Protein: mtlA (P00550)
Natural substrates and products: [protein HPr]-Npi-phospho-L-histidine + D-mannitol[side 1] -> [protein HPr]-L-histidine + D-mannitol 1-phosphate[side 2]
Localisation: membrane
Variants: E218A (the mutant has a high Km for mannitol but can carry out facilitated diffusion of mannitol at a rate higher than the wild type protein in its unphosphorylated form); E257A (the mutant does not detectably bind mannitol up to a concentration of at least 1 mM); G253E (the mutant cannot transport but still can phosphorylate mannitol); H195A (the mutant has a 40fold higher KD for mannitol compared to the wild type protein and is defective in mannitol phosphorylation even at high mannitol concentrations); H195R (the mutant has a 40fold higher KD for mannitol compared to the wild type protein and is defective in mannitol phosphorylation even at high mannitol concentrations)
Names used: mannitol permease (the enzyme consists of two cytoplasmic domains (EIIA and EIIB) involved in mannitol phosphorylation and an integral membrane domain (EIIC) which is sufficient to bind mannitol, but which transports mannitol at a rate that is dependent on phosphorylation of the EIIA and EIIB domains)

Weng, Q.; Elder, J.; Jacobson, G. Site-specific mutagenesis of residues in the Escherichia coli mannitol permease that have been suggested to be important for its phosphorylation and chemoreception functions (1992), J. Biol. Chem., 267, 19529-19535.
Organisms: Escherichia coli
Protein: mtlA (P00550)
Natural substrates and products: [protein]-Npi-phospho-L-histidine + D-mannitol[side 1] -> [protein]-L-histidine + D-mannitol 1-phosphate[side 2]
Localisation: membrane
Variants: C384D (inactive); C384H (inactive); H156A (the mutant shows wild type activity); H195A (the mutant shows very low activity compared to the wild type enzyme); H195N (the mutant shows 30% of wild type activity); H195R (the mutant shows very low activity compared to the wild type enzyme); H554A (inactive); H554D (inactive)
Molecular weight: 65000 Da (gel filtration)
Cloning: expressed in Escherichia coli LGS322 cells
Names used: EIIMtl; mannitol permease; mtlA

Veldhuis, G.; Gabellieri, E.; Vos, E.; Poolman, B.; Strambini, G.; Broos, J. Substrate-induced conformational changes in the membrane-embedded IIc mtl-domain of the mannitol permease from Escherichia coli, EnzymeIImtl, probed by tryptophan phosphorescence spectroscopy (2005), J. Biol. Chem., 280, 35148-35156.
Organisms: Escherichia coli
Natural substrates and products: [protein]-Npi-phospho-L-histidine + D-mannitol[side 1] -> [protein]-L-histidine + D-mannitol 1-phosphate[side 2]
Localisation: membrane
Purification: Q-Sepharose and SP-Sepharose column chromatography
Names used: EnzymeIImtl; mannitol permease

Jacobson, G.; Tanney, L.; Kelly, D.; Palman, K.; Corn, S. Substrate and phospholipid specificity of the purified mannitol permease of Escherichia coli (1983), J. Cell. Biochem., 23, 231-240.
Organisms: Escherichia coli
Protein: mtlA (P00550)
Natural substrates and products: [protein]-Npi-phospho-L-histidine + D-mannitol[side 1] -> [protein]-L-histidine + D-mannitol 1-phosphate[side 2] (the enzyme is highly, but not absolutely, specific for D-mannitol)
Substrates and products: no activity with D-galactitol, D-ribitol, and D-xylitol; [protein]-Npi-phospho-L-histidine + 2-amino-2-deoxy-D-mannitol[side 1] -> [protein]-L-histidine + 2-amino-2-deoxy-D-mannitol 1-phosphate[side 2] (50% activity compared to D-mannitol); [protein]-Npi-phospho-L-histidine + 2-deoxy-D-mannitol[side 1] -> [protein]-L-histidine + 2-deoxy-D-mannitol 1-phosphate[side 2] (32% activity compared to D-mannitol); [protein]-Npi-phospho-L-histidine + D-arabitol[side 1] -> [protein]-L-histidine + D-arabitol 1-phosphate[side 2] (11% activity compared to D-mannitol); [protein]-Npi-phospho-L-histidine + D-glucitol[side 1] -> [protein]-L-histidine + D-glucitol 1-phosphate[side 2] (37% activity compared to D-mannitol)
Activators (+): cardiolipin; phosphatidylethanolamine; phosphatidylglycerol
Inhibitors (-): 2-amino-2-deoxy-D-mannitol (63% residual activity at 2 mM); 2-deoxy-D-mannitol (73% residual activity at 2 mM; 74% residual activity at 2 mM); D-arabitol; D-glucitol (73% residual activity at 2 mM); D-mannoheptitol (9% residual activity at 2 mM); D-mannonic acid; 1,6-dibromo-1,6-dideoxy-D-mannitol, D,L-threitol, L-threitol, erythritol, and glycerol do not inhibit the enzyme
KM: 0.01 mM for D-mannitol[side 1] (at pH 8.0 and 37°C); 0.2 mM for 2-amino-2-deoxy-D-mannitol[side 1] (at pH 8.0 and 37°C); 0.5 mM for 2-deoxy-D-mannitol[side 1] (at pH 8.0 and 37°C); 0.5 mM for D-arabitol[side 1] (Km above 0.5 mM, at pH 8.0 and 37°C)
pH optimum: 8 (assay at)
Temperature optimum: 37 °C (assay at)
Names used: D-rnannitol-specific enzyme I1; mannitol permease

Khandekar, S.; Jacobson, G. Evidence for two distinct conformations of the Escherichia coli mannitol permease that are important for its transport and phosphorylation functions (1989), J. Cell. Biochem., 39, 207-216.
Organisms: Escherichia coli, Escherichia coli KL141
Natural substrates and products: [heat-stable phosphocarrier protein]-Npi-phospho-L-histidine + D-mannitol[side 1] <=> [heat-stable phosphocarrier protein]-L-histidine + D-mannitol 1-phosphate[side 2] [Escherichia coli, Escherichia coli KL141]
Activators (+): phosphate (inorganic phosphate increases the Vmax, of the transphosphorylation reaction 4.5-fold and increases Km for both substrates approximately 2fold) [Escherichia coli]
KM: 0.124 mM for D-mannitol 1-phosphate[side 2] (in HEPES buffer, at pH 7.0 and 37°C) [Escherichia coli]; 0.29 mM for D-mannitol[side 1] (in HEPES buffer, at pH 7.0 and 37°C) [Escherichia coli]; 0.29 mM for D-mannitol 1-phosphate[side 2] (in sodium phosphate buffer, at pH 7.0 and 37°C) [Escherichia coli]; 0.46 mM for D-mannitol[side 1] (in sodium phosphate buffer, at pH 7.0 and 37°C) [Escherichia coli]
Localisation: membrane [Escherichia coli]
Subunits: dimer (2 * 65000, SDS-PAGE) [Escherichia coli]; dimer (2 * 68000, calculated from amino acid sequence) [Escherichia coli]
Molecular weight: 65000 Da (2 * 65000, SDS-PAGE) [Escherichia coli]; 68000 Da (2 * 68000, calculated from amino acid sequence) [Escherichia coli]; 130000 Da (gel filtration) [Escherichia coli]
Purification: Sephacryl S-200 gel filtration [Escherichia coli]
Names used: mannitol permease [Escherichia coli]; mannitolspecific enzyme II of the phosphotransferase system [Escherichia coli]

Robillard, G.; Pas, H.; Gage, D.; Elferink, M. The redox state and the phosphorylation state of the mannitol-specific carrier of the E. coli phosphoenolpyruvate-dependent phosphotransferase system (1988), Mol. Cell. Biochem., 82, 113-118.
Organisms: Escherichia coli
Natural substrates and products: [protein]-Npi-phospho-L-histidine + D-mannitol[side 1] -> [protein]-L-histidine + D-mannitol 1-phosphate[side 2]
Inhibitors (-): N-ethylmaleimide (irreversible inhibition)
Localisation: membrane
Names used: IImtl; mannitol-specific carrier; mannitol-specific EII

Jacobson, G. Interrelationships between protein phosphorylation and oligomerization in transport and chemotaxis via the Escherichia coli mannitol phosphotransferase system (1992), Res. Microbiol., 143, 113-116.
Organisms: Escherichia coli
Natural substrates and products: [protein]-Npi-phospho-L-histidine + D-mannitol[side 1] -> [protein]-L-histidine + D-mannitol 1-phosphate[side 2]
Localisation: membrane
Variants: C384H (inactive); H554A (inactive)
Names used: EII mtl; mannitol permease

Lee, K.; Kim, E.; Kim, G.; Jung, J.; Katayama, S.; Nakamura, S.; Suh, J. Biophysical characterization of the domain association between cytosolic A and B domains of the mannitol transporter enzymes IIMtl in the presence and absence of a connecting linker (2016), Protein Sci., 25, 1803-1811 .
Organisms: Caldanaerobacter subterraneus subsp. tengcongensis
Natural substrates and products: [protein]-Npi-phospho-L-histidine + D-mannitol[side 1] -> [protein]-L-histidine + D-mannitol 1-phosphate[side 2]
Post-translational modification: phosphoprotein
Variants: C384S (active site mutant of enzyme domain B); C395S (active site mutant of enzyme domain B)
Cloning: expressed in Escherichia coli BL21star(DE3) cells
Names used: enzyme IImtl; IIAmtl (domain A of mannitol trasnporter enzyme IIMtl); IIBmtl (domain B of mannitol transporter enzyme IIMtl); mannitol transporter